ZDB-PUB-200503-3
GO-CAM causal activity model. Organism: Danio rerio.
Gene products: dmrt3a

Activities:
1. activity of dmrt3a [PMID 32357958]
   is causally upstream of or within swimming behavior [PMID 32357958]